Curated chemical-gene interactions, Comparative Toxicogenomics Database (part 4 of 9)
Organism: Mus musculus

- [diethyl phthalate co-treated with Diethylhexyl Phthalate co-treated with diisononyl phthalate co-treated with Dibutyl Phthalate co-treated with diisobutyl phthalate co-treated with the compound] affects the expression of DDIT4L mRNA (PMID 39150890)
- [diethyl phthalate co-treated with Diethylhexyl Phthalate co-treated with diisononyl phthalate co-treated with Dibutyl Phthalate co-treated with diisobutyl phthalate co-treated with the compound] affects the expression of DGKB mRNA (PMID 39150890)
- [diethyl phthalate co-treated with Diethylhexyl Phthalate co-treated with diisononyl phthalate co-treated with Dibutyl Phthalate co-treated with diisobutyl phthalate co-treated with the compound] affects the expression of DGLUCY mRNA (PMID 39150890)
- [diethyl phthalate co-treated with Diethylhexyl Phthalate co-treated with diisononyl phthalate co-treated with Dibutyl Phthalate co-treated with diisobutyl phthalate co-treated with the compound] affects the expression of DHRS3 mRNA (PMID 39150890)
- [Dibutyl Phthalate co-treated with Diethylhexyl Phthalate co-treated with the compound] affects the expression of DHX8 protein (PMID 38995844)
- [Diethylhexyl Phthalate co-treated with Dibutyl Phthalate co-treated with the compound co-treated with 4-nonylphenol co-treated with 4-tert-octylphenol] results in increased expression of DIABLO mRNA (PMID 30698749)
- [Diethylhexyl Phthalate co-treated with Dibutyl Phthalate co-treated with the compound co-treated with nonylphenol co-treated with octylphenol] results in increased expression of DICER1 mRNA (PMID 33086190)
- [diethyl phthalate co-treated with Diethylhexyl Phthalate co-treated with diisononyl phthalate co-treated with Dibutyl Phthalate co-treated with diisobutyl phthalate co-treated with the compound] affects the expression of DKK2 mRNA (PMID 39150890)
- [diethyl phthalate co-treated with Diethylhexyl Phthalate co-treated with diisononyl phthalate co-treated with Dibutyl Phthalate co-treated with diisobutyl phthalate co-treated with the compound] affects the expression of DNER mRNA (PMID 39150890)
- [diethyl phthalate co-treated with Diethylhexyl Phthalate co-treated with diisononyl phthalate co-treated with Dibutyl Phthalate co-treated with diisobutyl phthalate co-treated with the compound] affects the expression of DPYSL3 mRNA (PMID 39150890)
- [diethyl phthalate co-treated with Diethylhexyl Phthalate co-treated with diisononyl phthalate co-treated with Dibutyl Phthalate co-treated with diisobutyl phthalate co-treated with the compound] affects the expression of DRD4 mRNA (PMID 39150890)
- [Diethylhexyl Phthalate co-treated with Dibutyl Phthalate co-treated with the compound co-treated with 4-nonylphenol co-treated with 4-tert-octylphenol] results in increased expression of DROSHA mRNA (PMID 28611354)
- [Diethylhexyl Phthalate co-treated with Dibutyl Phthalate co-treated with the compound co-treated with nonylphenol co-treated with octylphenol] results in increased expression of DROSHA mRNA (PMID 33086190)
- [Diethylhexyl Phthalate co-treated with Dibutyl Phthalate co-treated with the compound co-treated with nonylphenol co-treated with octylphenol] results in increased expression of DROSHA protein (PMID 33086190)
- [diethyl phthalate co-treated with Diethylhexyl Phthalate co-treated with diisononyl phthalate co-treated with Dibutyl Phthalate co-treated with diisobutyl phthalate co-treated with the compound] affects the expression of DUSP4 mRNA (PMID 39150890)
- [diethyl phthalate co-treated with Diethylhexyl Phthalate co-treated with diisononyl phthalate co-treated with Dibutyl Phthalate co-treated with diisobutyl phthalate co-treated with the compound] affects the expression of EGR1 mRNA (PMID 39150890)
- [Diethylhexyl Phthalate co-treated with Dibutyl Phthalate co-treated with the compound co-treated with 4-nonylphenol co-treated with 4-tert-octylphenol] results in increased expression of EIF4E mRNA (PMID 30698749)
- [diethyl phthalate co-treated with Diethylhexyl Phthalate co-treated with diisononyl phthalate co-treated with Dibutyl Phthalate co-treated with diisobutyl phthalate co-treated with the compound] affects the expression of ELAVL2 mRNA (PMID 39150890)
- [diethyl phthalate co-treated with Diethylhexyl Phthalate co-treated with diisononyl phthalate co-treated with Dibutyl Phthalate co-treated with diisobutyl phthalate co-treated with the compound] affects the expression of EMB mRNA (PMID 39150890)
- [diethyl phthalate co-treated with Diethylhexyl Phthalate co-treated with diisononyl phthalate co-treated with Dibutyl Phthalate co-treated with diisobutyl phthalate co-treated with the compound] affects the expression of EMP2 mRNA (PMID 39150890)
- [diethyl phthalate co-treated with Diethylhexyl Phthalate co-treated with diisononyl phthalate co-treated with Dibutyl Phthalate co-treated with diisobutyl phthalate co-treated with the compound] affects the expression of ENC1 mRNA (PMID 39150890)
- [diethyl phthalate co-treated with Diethylhexyl Phthalate co-treated with diisononyl phthalate co-treated with Dibutyl Phthalate co-treated with diisobutyl phthalate co-treated with the compound] results in increased expression of EPAS1 mRNA (PMID 40323316)
- [diethyl phthalate co-treated with Diethylhexyl Phthalate co-treated with diisononyl phthalate co-treated with Dibutyl Phthalate co-treated with diisobutyl phthalate co-treated with the compound] affects the expression of EPHA4 mRNA (PMID 39150890)
- [diethyl phthalate co-treated with Diethylhexyl Phthalate co-treated with diisononyl phthalate co-treated with Dibutyl Phthalate co-treated with diisobutyl phthalate co-treated with the compound] affects the expression of ERMP1 mRNA (PMID 39150890)
- [bisphenol A co-treated with Diethylhexyl Phthalate co-treated with diethyl phthalate co-treated with diisononyl phthalate co-treated with di-n-octyl phthalate co-treated with Dibutyl Phthalate co-treated with the compound co-treated with diisodecyl phthalate] results in increased expression of ERN1 mRNA (PMID 37364641)
- [bisphenol A co-treated with Diethylhexyl Phthalate co-treated with diethyl phthalate co-treated with diisononyl phthalate co-treated with di-n-octyl phthalate co-treated with Dibutyl Phthalate co-treated with the compound co-treated with diisodecyl phthalate] results in increased expression of ERN1 protein (PMID 37364641)
- [diethyl phthalate co-treated with Diethylhexyl Phthalate co-treated with diisononyl phthalate co-treated with Dibutyl Phthalate co-treated with diisobutyl phthalate co-treated with the compound] affects the expression of ERRFI1 mRNA (PMID 39150890)
- [bisphenol A co-treated with Diethylhexyl Phthalate co-treated with Dibutyl Phthalate co-treated with the compound co-treated with diethyl phthalate co-treated with di-n-octyl phthalate co-treated with diisodecyl phthalate co-treated with diisononyl phthalate] results in increased expression of ESR1 protein (PMID 35739755)
- [bisphenol A co-treated with Diethylhexyl Phthalate co-treated with diethyl phthalate co-treated with diisononyl phthalate co-treated with di-n-octyl phthalate co-treated with Dibutyl Phthalate co-treated with the compound co-treated with diisodecyl phthalate] results in increased expression of ESR1 protein (PMID 37364641)
- [diethyl phthalate co-treated with Diethylhexyl Phthalate co-treated with Dibutyl Phthalate co-treated with diisononyl phthalate co-treated with diisobutyl phthalate co-treated with the compound] results in decreased expression of ESR1 mRNA (PMID 28013214)
- [bisphenol A co-treated with Diethylhexyl Phthalate co-treated with Dibutyl Phthalate co-treated with the compound co-treated with diethyl phthalate co-treated with di-n-octyl phthalate co-treated with diisodecyl phthalate co-treated with diisononyl phthalate] results in increased expression of ESR2 protein (PMID 35739755)
- [bisphenol A co-treated with Diethylhexyl Phthalate co-treated with diethyl phthalate co-treated with diisononyl phthalate co-treated with di-n-octyl phthalate co-treated with Dibutyl Phthalate co-treated with the compound co-treated with diisodecyl phthalate] results in increased expression of ESR2 protein (PMID 37364641)
- [diethyl phthalate co-treated with Dibutyl Phthalate co-treated with the compound co-treated with diisodecyl phthalate co-treated with bis(2-propylheptyl)phthalate co-treated with bisphenol A co-treated with 3,5,6-trichloro-2-pyridinol co-treated with 3-phenoxybenzoic acid co-treated with Dichlorodiphenyl Dichloroethylene] results in increased expression of ESR2 mRNA (PMID 32518293)
- [diethyl phthalate co-treated with Diethylhexyl Phthalate co-treated with diisononyl phthalate co-treated with Dibutyl Phthalate co-treated with diisobutyl phthalate co-treated with the compound] affects the expression of ESYT1 mRNA (PMID 39150890)
- [diethyl phthalate co-treated with Diethylhexyl Phthalate co-treated with diisononyl phthalate co-treated with Dibutyl Phthalate co-treated with diisobutyl phthalate co-treated with the compound] affects the expression of ETFDH mRNA (PMID 39150890)
- [diethyl phthalate co-treated with Diethylhexyl Phthalate co-treated with diisononyl phthalate co-treated with Dibutyl Phthalate co-treated with diisobutyl phthalate co-treated with the compound] affects the expression of ETV5 mRNA (PMID 39150890)
- [diethyl phthalate co-treated with Diethylhexyl Phthalate co-treated with diisononyl phthalate co-treated with Dibutyl Phthalate co-treated with diisobutyl phthalate co-treated with the compound] affects the expression of EVA1A mRNA (PMID 39150890)
- [diethyl phthalate co-treated with Diethylhexyl Phthalate co-treated with diisononyl phthalate co-treated with Dibutyl Phthalate co-treated with diisobutyl phthalate co-treated with the compound] affects the expression of EYA2 mRNA (PMID 39150890)
- [1-Methyl-3-isobutylxanthine co-treated with the compound co-treated with INS protein] results in increased expression of FABP4 mRNA (PMID 26820058)
- [diethyl phthalate co-treated with Diethylhexyl Phthalate co-treated with diisononyl phthalate co-treated with Dibutyl Phthalate co-treated with diisobutyl phthalate co-treated with the compound] affects the expression of FAH mRNA (PMID 39150890)
- [diethyl phthalate co-treated with Diethylhexyl Phthalate co-treated with diisononyl phthalate co-treated with Dibutyl Phthalate co-treated with diisobutyl phthalate co-treated with the compound] affects the expression of FAM219A mRNA (PMID 39150890)
- [diethyl phthalate co-treated with Diethylhexyl Phthalate co-treated with diisononyl phthalate co-treated with Dibutyl Phthalate co-treated with diisobutyl phthalate co-treated with the compound] affects the expression of FAM222A mRNA (PMID 39150890)
- Azacitidine inhibits the reaction [the compound results in decreased expression of FANCA mRNA] (PMID 28392331)
- [diethyl phthalate co-treated with Diethylhexyl Phthalate co-treated with diisononyl phthalate co-treated with Dibutyl Phthalate co-treated with diisobutyl phthalate co-treated with the compound] affects the expression of FAR1 mRNA (PMID 39150890)
- [the compound co-treated with Dietary Fats] results in increased expression of FAS mRNA (PMID 32905190)
- [diethyl phthalate co-treated with Dibutyl Phthalate co-treated with diisobutyl phthalate co-treated with Diethylhexyl Phthalate co-treated with the compound co-treated with diisononyl phthalate] results in decreased expression of FAS mRNA (PMID 39947446)
- [1-Methyl-3-isobutylxanthine co-treated with the compound co-treated with INS protein] results in increased expression of FASN mRNA (PMID 26820058)
- [1-Methyl-3-isobutylxanthine co-treated with the compound co-treated with INS protein] results in increased expression of FASN protein (PMID 26820058)
- [bisphenol A co-treated with Diethylhexyl Phthalate co-treated with Dibutyl Phthalate co-treated with the compound co-treated with diethyl phthalate co-treated with di-n-octyl phthalate co-treated with diisodecyl phthalate co-treated with diisononyl phthalate] results in increased expression of FASN mRNA (PMID 35739755)
- [diethyl phthalate co-treated with Diethylhexyl Phthalate co-treated with diisononyl phthalate co-treated with Dibutyl Phthalate co-treated with diisobutyl phthalate co-treated with the compound] affects the expression of FBXL7 mRNA (PMID 39150890)
- [diethyl phthalate co-treated with Diethylhexyl Phthalate co-treated with diisononyl phthalate co-treated with Dibutyl Phthalate co-treated with diisobutyl phthalate co-treated with the compound] affects the expression of FCGR3 mRNA (PMID 39150890)
- [diethyl phthalate co-treated with Diethylhexyl Phthalate co-treated with diisononyl phthalate co-treated with Dibutyl Phthalate co-treated with diisobutyl phthalate co-treated with the compound] affects the expression of FGF11 mRNA (PMID 39150890)
- [diethyl phthalate co-treated with Dibutyl Phthalate co-treated with diisobutyl phthalate co-treated with Diethylhexyl Phthalate co-treated with the compound co-treated with diisononyl phthalate] results in increased expression of FGF2 mRNA (PMID 37021957)
- [diethyl phthalate co-treated with Diethylhexyl Phthalate co-treated with diisononyl phthalate co-treated with Dibutyl Phthalate co-treated with diisobutyl phthalate co-treated with the compound] affects the expression of FGF5 mRNA (PMID 39150890)
- [diethyl phthalate co-treated with Diethylhexyl Phthalate co-treated with diisononyl phthalate co-treated with Dibutyl Phthalate co-treated with diisobutyl phthalate co-treated with the compound] results in increased expression of FGF9 mRNA (PMID 40323316)
- [diethyl phthalate co-treated with Diethylhexyl Phthalate co-treated with diisononyl phthalate co-treated with Dibutyl Phthalate co-treated with diisobutyl phthalate co-treated with the compound] affects the expression of FGFR2 mRNA (PMID 39150890)
- [diethyl phthalate co-treated with Diethylhexyl Phthalate co-treated with diisononyl phthalate co-treated with Dibutyl Phthalate co-treated with diisobutyl phthalate co-treated with the compound] affects the expression of FHL2 mRNA (PMID 39150890)
- [Diethylhexyl Phthalate co-treated with Dibutyl Phthalate co-treated with the compound co-treated with 4-nonylphenol co-treated with 4-tert-octylphenol] results in decreased expression of FKBP4 mRNA (PMID 30698749)
- [diethyl phthalate co-treated with Dibutyl Phthalate co-treated with the compound co-treated with diisodecyl phthalate co-treated with bis(2-propylheptyl)phthalate co-treated with bisphenol A co-treated with 3,5,6-trichloro-2-pyridinol co-treated with 3-phenoxybenzoic acid co-treated with Dichlorodiphenyl Dichloroethylene] results in increased expression of FKBP5 mRNA (PMID 32518293)
- [diethyl phthalate co-treated with Diethylhexyl Phthalate co-treated with diisononyl phthalate co-treated with Dibutyl Phthalate co-treated with diisobutyl phthalate co-treated with the compound] affects the expression of FLCN mRNA (PMID 39150890)
- [diethyl phthalate co-treated with Diethylhexyl Phthalate co-treated with diisononyl phthalate co-treated with Dibutyl Phthalate co-treated with diisobutyl phthalate co-treated with the compound] affects the expression of FOSB mRNA (PMID 39150890)
- the compound results in increased expression of and results in increased acetylation of FOXO1 protein (PMID 27923775)
- [Diethylhexyl Phthalate co-treated with diethyl phthalate co-treated with Dibutyl Phthalate co-treated with the compound co-treated with diisononyl phthalate co-treated with diisobutyl phthalate] results in decreased expression of FSHB protein (PMID 34597818)
- [diethyl phthalate co-treated with Diethylhexyl Phthalate co-treated with Dibutyl Phthalate co-treated with diisononyl phthalate co-treated with diisobutyl phthalate co-treated with the compound] results in decreased expression of FSHR mRNA (PMID 28013214)
- [diethyl phthalate co-treated with Diethylhexyl Phthalate co-treated with diisononyl phthalate co-treated with Dibutyl Phthalate co-treated with diisobutyl phthalate co-treated with the compound] affects the expression of FZD2 mRNA (PMID 39150890)
- [diethyl phthalate co-treated with Diethylhexyl Phthalate co-treated with diisononyl phthalate co-treated with Dibutyl Phthalate co-treated with diisobutyl phthalate co-treated with the compound] affects the expression of FZD8 mRNA (PMID 39150890)
- [diethyl phthalate co-treated with Diethylhexyl Phthalate co-treated with diisononyl phthalate co-treated with Dibutyl Phthalate co-treated with diisobutyl phthalate co-treated with the compound] affects the expression of GADD45A mRNA (PMID 39150890)
- [diethyl phthalate co-treated with Diethylhexyl Phthalate co-treated with diisononyl phthalate co-treated with Dibutyl Phthalate co-treated with diisobutyl phthalate co-treated with the compound] affects the expression of GALNT4 mRNA (PMID 39150890)
- [diethyl phthalate co-treated with Diethylhexyl Phthalate co-treated with diisononyl phthalate co-treated with Dibutyl Phthalate co-treated with diisobutyl phthalate co-treated with the compound] affects the expression of GANAB mRNA (PMID 39150890)
- [bisphenol A co-treated with Diethylhexyl Phthalate co-treated with diethyl phthalate co-treated with diisononyl phthalate co-treated with di-n-octyl phthalate co-treated with Dibutyl Phthalate co-treated with the compound co-treated with diisodecyl phthalate] results in decreased expression of GATA4 mRNA (PMID 37364641)
- [diethyl phthalate co-treated with Diethylhexyl Phthalate co-treated with diisononyl phthalate co-treated with Dibutyl Phthalate co-treated with diisobutyl phthalate co-treated with the compound] affects the expression of GATA4 mRNA (PMID 39150890)
- [bisphenol A co-treated with Diethylhexyl Phthalate co-treated with diethyl phthalate co-treated with diisononyl phthalate co-treated with di-n-octyl phthalate co-treated with Dibutyl Phthalate co-treated with the compound co-treated with diisodecyl phthalate] results in decreased expression of GCLC mRNA (PMID 37364641)
- [diethyl phthalate co-treated with Diethylhexyl Phthalate co-treated with diisononyl phthalate co-treated with Dibutyl Phthalate co-treated with diisobutyl phthalate co-treated with the compound] affects the expression of GDF15 mRNA (PMID 39150890)
- [bisphenol A co-treated with Diethylhexyl Phthalate co-treated with Dibutyl Phthalate co-treated with the compound co-treated with diethyl phthalate co-treated with di-n-octyl phthalate co-treated with diisodecyl phthalate co-treated with diisononyl phthalate] results in increased expression of GGT1 protein (PMID 35739755)
- [diethyl phthalate co-treated with Diethylhexyl Phthalate co-treated with diisononyl phthalate co-treated with Dibutyl Phthalate co-treated with diisobutyl phthalate co-treated with the compound] results in increased expression of GJA1 mRNA (PMID 40323316)
- [bisphenol A co-treated with Diethylhexyl Phthalate co-treated with Dibutyl Phthalate co-treated with the compound co-treated with diethyl phthalate co-treated with di-n-octyl phthalate co-treated with diisodecyl phthalate co-treated with diisononyl phthalate] results in increased expression of GK mRNA (PMID 35739755)
- [diethyl phthalate co-treated with Diethylhexyl Phthalate co-treated with diisononyl phthalate co-treated with Dibutyl Phthalate co-treated with diisobutyl phthalate co-treated with the compound] affects the expression of GLIPR2 mRNA (PMID 39150890)
- [diethyl phthalate co-treated with Diethylhexyl Phthalate co-treated with diisononyl phthalate co-treated with Dibutyl Phthalate co-treated with diisobutyl phthalate co-treated with the compound] affects the expression of GLS mRNA (PMID 39150890)
- [bisphenol A co-treated with Diethylhexyl Phthalate co-treated with diethyl phthalate co-treated with diisononyl phthalate co-treated with di-n-octyl phthalate co-treated with Dibutyl Phthalate co-treated with the compound co-treated with diisodecyl phthalate] results in decreased expression of GLS2 mRNA (PMID 37364641)
- [diethyl phthalate co-treated with Diethylhexyl Phthalate co-treated with diisononyl phthalate co-treated with Dibutyl Phthalate co-treated with diisobutyl phthalate co-treated with the compound] affects the expression of GMEB1 mRNA (PMID 39150890)
- [bisphenol A co-treated with Diethylhexyl Phthalate co-treated with Dibutyl Phthalate co-treated with the compound co-treated with diethyl phthalate co-treated with di-n-octyl phthalate co-treated with diisodecyl phthalate co-treated with diisononyl phthalate] results in increased expression of GOT1 protein (PMID 35739755)
- [diethyl phthalate co-treated with Diethylhexyl Phthalate co-treated with diisononyl phthalate co-treated with Dibutyl Phthalate co-treated with diisobutyl phthalate co-treated with the compound] affects the expression of GPCPD1 mRNA (PMID 39150890)
- [diethyl phthalate co-treated with Diethylhexyl Phthalate co-treated with diisononyl phthalate co-treated with Dibutyl Phthalate co-treated with diisobutyl phthalate co-treated with the compound] affects the expression of GPD1 mRNA (PMID 39150890)
- [bisphenol A co-treated with Diethylhexyl Phthalate co-treated with Dibutyl Phthalate co-treated with the compound co-treated with diethyl phthalate co-treated with di-n-octyl phthalate co-treated with diisodecyl phthalate co-treated with diisononyl phthalate] results in increased expression of GPER1 protein (PMID 35739755)
- [bisphenol A co-treated with Diethylhexyl Phthalate co-treated with diethyl phthalate co-treated with diisononyl phthalate co-treated with di-n-octyl phthalate co-treated with Dibutyl Phthalate co-treated with the compound co-treated with diisodecyl phthalate] results in increased expression of GPER1 mRNA (PMID 37364641)
- [bisphenol A co-treated with Diethylhexyl Phthalate co-treated with diethyl phthalate co-treated with diisononyl phthalate co-treated with di-n-octyl phthalate co-treated with Dibutyl Phthalate co-treated with the compound co-treated with diisodecyl phthalate] results in decreased expression of GPI1 mRNA (PMID 37364641)
- [diethyl phthalate co-treated with Diethylhexyl Phthalate co-treated with diisononyl phthalate co-treated with Dibutyl Phthalate co-treated with diisobutyl phthalate co-treated with the compound] affects the expression of GPR165 mRNA (PMID 39150890)
- [diethyl phthalate co-treated with Diethylhexyl Phthalate co-treated with diisononyl phthalate co-treated with Dibutyl Phthalate co-treated with diisobutyl phthalate co-treated with the compound] affects the expression of GPR3 mRNA (PMID 39150890)
- [diethyl phthalate co-treated with Diethylhexyl Phthalate co-treated with diisononyl phthalate co-treated with Dibutyl Phthalate co-treated with diisobutyl phthalate co-treated with the compound] affects the expression of GPRIN2 mRNA (PMID 39150890)
- [bisphenol A co-treated with Diethylhexyl Phthalate co-treated with Dibutyl Phthalate co-treated with the compound co-treated with diethyl phthalate co-treated with di-n-octyl phthalate co-treated with diisodecyl phthalate co-treated with diisononyl phthalate] results in increased expression of GPT protein (PMID 35739755)
- [diethyl phthalate co-treated with Dibutyl Phthalate co-treated with diisobutyl phthalate co-treated with Diethylhexyl Phthalate co-treated with the compound co-treated with diisononyl phthalate] results in increased expression of GPX1 mRNA (PMID 37021957, 39947446)
- [diethyl phthalate co-treated with Diethylhexyl Phthalate co-treated with Dibutyl Phthalate co-treated with diisononyl phthalate co-treated with diisobutyl phthalate co-treated with the compound] results in decreased expression of GPX1 mRNA (PMID 28013214)
- Deferoxamine inhibits the reaction [the compound results in decreased expression of GPX4 protein] (PMID 39921026)
- ferrostatin-1 inhibits the reaction [the compound results in decreased expression of GPX4 protein] (PMID 39921026)
- [diethyl phthalate co-treated with Diethylhexyl Phthalate co-treated with diisononyl phthalate co-treated with Dibutyl Phthalate co-treated with diisobutyl phthalate co-treated with the compound] affects the expression of GRAMD1B mRNA (PMID 39150890)
- [diethyl phthalate co-treated with Diethylhexyl Phthalate co-treated with diisononyl phthalate co-treated with Dibutyl Phthalate co-treated with diisobutyl phthalate co-treated with the compound] affects the expression of GREM2 mRNA (PMID 39150890)
- [diethyl phthalate co-treated with Dibutyl Phthalate co-treated with the compound co-treated with diisodecyl phthalate co-treated with bis(2-propylheptyl)phthalate co-treated with bisphenol A co-treated with 3,5,6-trichloro-2-pyridinol co-treated with 3-phenoxybenzoic acid co-treated with Dichlorodiphenyl Dichloroethylene] results in decreased expression of GRIN2B mRNA (PMID 32518293)
- [diethyl phthalate co-treated with Dibutyl Phthalate co-treated with diisobutyl phthalate co-treated with Diethylhexyl Phthalate co-treated with the compound co-treated with diisononyl phthalate] results in decreased expression of GSR mRNA (PMID 39947446)
- [diethyl phthalate co-treated with Diethylhexyl Phthalate co-treated with Dibutyl Phthalate co-treated with diisononyl phthalate co-treated with diisobutyl phthalate co-treated with the compound] results in decreased expression of GSR mRNA (PMID 28013214)
- [diethyl phthalate co-treated with Diethylhexyl Phthalate co-treated with diisononyl phthalate co-treated with Dibutyl Phthalate co-treated with diisobutyl phthalate co-treated with the compound] affects the expression of GSTA3 mRNA (PMID 39150890)
- [Diethylhexyl Phthalate co-treated with Dibutyl Phthalate co-treated with the compound co-treated with 4-nonylphenol co-treated with 4-tert-octylphenol] results in decreased expression of GSTM2 mRNA (PMID 30698749)
- [Diethylhexyl Phthalate co-treated with Dibutyl Phthalate co-treated with the compound co-treated with 4-nonylphenol co-treated with 4-tert-octylphenol] results in decreased expression of GSTM7 mRNA (PMID 30698749)
- Nicotinamide Mononucleotide inhibits the reaction [the compound results in increased phosphorylation of H2AX protein] (PMID 36756972)
- [diethyl phthalate co-treated with Diethylhexyl Phthalate co-treated with diisononyl phthalate co-treated with Dibutyl Phthalate co-treated with diisobutyl phthalate co-treated with the compound] affects the expression of H3F3B mRNA (PMID 39150890)
- [diethyl phthalate co-treated with Diethylhexyl Phthalate co-treated with diisononyl phthalate co-treated with Dibutyl Phthalate co-treated with diisobutyl phthalate co-treated with the compound] affects the expression of HADHA mRNA (PMID 39150890)
- [diethyl phthalate co-treated with Diethylhexyl Phthalate co-treated with diisononyl phthalate co-treated with Dibutyl Phthalate co-treated with diisobutyl phthalate co-treated with the compound] affects the expression of HADHB mRNA (PMID 39150890)
- [diethyl phthalate co-treated with Diethylhexyl Phthalate co-treated with diisononyl phthalate co-treated with Dibutyl Phthalate co-treated with diisobutyl phthalate co-treated with the compound] affects the expression of HAS2 mRNA (PMID 39150890)
- [diethyl phthalate co-treated with Diethylhexyl Phthalate co-treated with diisononyl phthalate co-treated with Dibutyl Phthalate co-treated with diisobutyl phthalate co-treated with the compound] affects the expression of HCK mRNA (PMID 39150890)
- [Diethylhexyl Phthalate co-treated with Dibutyl Phthalate co-treated with the compound co-treated with 4-nonylphenol co-treated with 4-tert-octylphenol] results in increased expression of HINT1 mRNA (PMID 30698749)
- [bisphenol A co-treated with Diethylhexyl Phthalate co-treated with diethyl phthalate co-treated with diisononyl phthalate co-treated with di-n-octyl phthalate co-treated with Dibutyl Phthalate co-treated with the compound co-treated with diisodecyl phthalate] results in decreased expression of HK1 mRNA (PMID 37364641)
- [diethyl phthalate co-treated with Diethylhexyl Phthalate co-treated with diisononyl phthalate co-treated with Dibutyl Phthalate co-treated with diisobutyl phthalate co-treated with the compound] affects the expression of HMGB2 mRNA (PMID 39150890)
- [bisphenol A co-treated with Diethylhexyl Phthalate co-treated with Dibutyl Phthalate co-treated with the compound co-treated with diethyl phthalate co-treated with di-n-octyl phthalate co-treated with diisodecyl phthalate co-treated with diisononyl phthalate] results in increased expression of HMGCR mRNA (PMID 35739755)
- [the compound co-treated with Dietary Fats] results in increased expression of HMGCR mRNA (PMID 32905190)
- [diethyl phthalate co-treated with Diethylhexyl Phthalate co-treated with diisononyl phthalate co-treated with Dibutyl Phthalate co-treated with diisobutyl phthalate co-treated with the compound] affects the expression of HMGCS1 mRNA (PMID 39150890)
- [bisphenol A co-treated with Diethylhexyl Phthalate co-treated with diethyl phthalate co-treated with diisononyl phthalate co-treated with di-n-octyl phthalate co-treated with Dibutyl Phthalate co-treated with the compound co-treated with diisodecyl phthalate] results in decreased expression of HMOX1 mRNA (PMID 37364641)
- the compound inhibits the reaction [Vitamin A results in increased expression of HOXA1 mRNA] (PMID 27532513)
- [diethyl phthalate co-treated with Diethylhexyl Phthalate co-treated with diisononyl phthalate co-treated with Dibutyl Phthalate co-treated with diisobutyl phthalate co-treated with the compound] results in increased expression of HP mRNA (PMID 39150890)

Compound: butylbenzyl phthalate (MeSH C027561)
